One subsystem of Recon3D, a genome-scale metabolic model of Homo sapiens, version 3.01: 340 reactions and 70 genes (part 1 of 3).

- Oxygen + H+ + NADH + Alpha-Linolenoyl Coenzyme A => 2 H2O + NAD+ + Stearidonoyl Coenzyme A in the cytosol. Fatty Acyl Coenzyme A Desaturase (N-C18:2CoA -> N-C18:3CoA) (EC 1.14.19.1), encoded by FADS2. for homo sapiens, noted to actually be NADH-cyt b5, using NADH at present NJ
- Oxygen + 5 H+ + 4 NADPH + Stearidonoyl Coenzyme A + Malonyl Coenzyme A => 3 H2O + 4 NADP+ + CO2 + CoA + (8Z,11Z,14Z,17Z)-Eicosatetraenoyl Coenzyme A in the cytosol. Fatty-Acyl Coenzyme A Elongation (N-C20:4CoA) (EC 2.3.1.86), encoded by ELOVL4 or ELOVL6 or ELOVL5 or ELOVL2. PMID 11138005, 15189125. fatty acid elongation step NJ
- Oxygen + H+ + NADH + (8Z,11Z,14Z,17Z)-Eicosatetraenoyl Coenzyme A => 2 H2O + NAD+ + Eicosa-5,8,11,14,17-All-Cis-Pentaenoyl Coenzyme A in the cytosol. Fatty Acyl Coenzyme A Desaturase (N-C20:4CoA -> N-C20:5CoA) (EC 1.14.19.1), encoded by FADS1. for homo sapiens, noted to actually be NADH-cyt b5, using NADH at present NJ
- Oxygen + 5 H+ + 4 NADPH + Eicosa-5,8,11,14,17-All-Cis-Pentaenoyl Coenzyme A + Malonyl Coenzyme A => 3 H2O + 4 NADP+ + CO2 + CoA + Docosa-7,10,13,16,19-All-Cis-Pentaenoyl Coenzyme A in the cytosol. Fatty-Acyl Coenzyme A Elongation (N-C20:5CoA) (EC 2.3.1.86), encoded by ELOVL4 or ELOVL6 or ELOVL5 or ELOVL2. PMID 11138005, 15189125. fatty acid elongation step NJ
- Oxygen + H+ + NADPH + Docosa-7,10,13,16,19-All-Cis-Pentaenoyl Coenzyme A => 2 H2O + NADP+ + Cervonyl Coenzyme A in the cytosol. HMR 2495 (EC 2.3.1.199), no gene assigned.
- Oxygen + H+ + NADPH + (8Z,11Z,14Z,17Z)-Eicosatetraenoyl Coenzyme A => 2 H2O + NADP+ + Eicosa-5,8,11,14,17-All-Cis-Pentaenoyl Coenzyme A in the cytosol. HMR 2484 (EC 1.14.19.-), encoded by FADS2 or FADS1 or FADS3.
- Oxygen + H+ + NADH + Linoleic Coenzyme A => 2 H2O + NAD+ + Gamma-Linolenoyl Coenzyme A in the cytosol. Fatty Acyl Coenzyme A Desaturase (N-C18:2CoA -> N-C18:3CoA) (EC 1.14.99.25), encoded by FADS2 or FADS1. for homo sapiens, noted to actually be NADH-cyt b5, using NADH at present NJ
- Oxygen + 5 H+ + 4 NADPH + Gamma-Linolenoyl Coenzyme A + Malonyl Coenzyme A => 3 H2O + 4 NADP+ + CO2 + CoA + Dihomo-Gamma-Linolenyl Coenzyme A in the cytosol. Fatty-Acyl Coenzyme A Elongation (N-C18:3CoA) (EC 2.3.1.86), encoded by ELOVL4 or ELOVL6 or ELOVL5 or ELOVL2. PMID 11138005, 15189125. fatty acid elongation step NJ
- Oxygen + H+ + NADH + Dihomo-Gamma-Linolenyl Coenzyme A => 2 H2O + NAD+ + Arachidonoyl Coenzyme A in the cytosol. Fatty Acyl Coenzyme A Desaturase (N-C20:3CoA -> N-C20:4CoA) (EC 1.14.19.1), encoded by FADS1. for homo sapiens, noted to actually be NADH-cyt b5, using NADH at present NJ
- Oxygen + 5 H+ + 4 NADPH + Arachidonoyl Coenzyme A + Malonyl Coenzyme A => 3 H2O + 4 NADP+ + CO2 + CoA + Adrenoyl Coenzyme A in the cytosol. Fatty-Acyl Coenzyme A Elongation (N-C20:4CoA) (EC 2.3.1.86), encoded by ELOVL4 or ELOVL6 or ELOVL5 or ELOVL2. PMID 11138005, 15189125. fatty acid elongation step NJ
- Oxygen + H+ + NADPH + Adrenoyl Coenzyme A => 2 H2O + NADP+ + (4Z,7Z,10Z,13Z,16Z)-Docosapentaenoyl Coenzyme A in the cytosol. HMR 2393 (EC 2.3.1.85), no gene assigned.
- H+ + Adrenoyl Coenzyme A + Malonyl Coenzyme A => CO2 + CoA + 3-Oxo-Tetracosa-9,12,15,18-All-Cis-Tetraenoyl Coenzyme A in the cytosol. Very-Long-Chain 3-Oxoacyl Coenzyme A Synthase (EC 2.3.1.199), encoded by ELOVL5 or ELOVL1 or ELOVL4 or ELOVL3 or ELOVL7 or ELOVL6 or ELOVL2.
- Oxygen + H+ + NADPH + Dihomo-Gamma-Linolenyl Coenzyme A => 2 H2O + NADP+ + Arachidonoyl Coenzyme A in the cytosol. HMR 2380 (EC 1.14.19.-), encoded by FADS2 or FADS1 or FADS3.
- H+ + NADH + Oxygen + Adrenoyl Coenzyme A => NAD+ + 2 H2O + (4Z,7Z,10Z,13Z,16Z)-Docosapentaenoyl Coenzyme A in the peroxisome. Fatty Acyl Coenzyme A Desaturase (N-C22:4CoA -> N-C22:5CoA) (EC 1.14.19.1), no gene assigned.
- H+ + NADH + Oxygen + Docosa-7,10,13,16,19-All-Cis-Pentaenoyl Coenzyme A => NAD+ + 2 H2O + Cervonyl Coenzyme A in the peroxisome. Fatty Acyl Coenzyme A Desaturase (N-C22:5CoA -> N-C22:6CoA) (EC 1.14.19.1), no gene assigned.
- Oxygen + H+ + NADH + (9Z,12Z,15Z,18Z,21Z)-Tetracosapentaenoyl Coenzyme A => 2 H2O + NAD+ + Tetracosa-6,9,12,15,18,21-All-Cis-Hexaenoyl Coenzyme A in the cytosol. Fatty Acyl Coenzyme A Desaturase (N-C24:5CoA -> N-C24:6CoA) (EC 1.14.99.25), encoded by FADS2. for homo sapiens, noted to actually be NADH-cyt b5, using NADH at present NJ
- 9 H+ + 6 NADPH + Acetyl Coenzyme A + 3 Malonyl Coenzyme A => 3 H2O + 6 NADP+ + 3 CO2 + 3 CoA + Octanoyl Coenzyme A (N-C8:0 Coenzyme A) in the cytosol. Fatty Acyl Coenzyme A Synthase (N-C8:0CoA), Lumped Reaction (EC 2.3.1.86), encoded by FASN. PMID 11756679, 15507492, 2669958.
- 3 H+ + 2 NADPH + Octanoyl Coenzyme A (N-C8:0 Coenzyme A) + Malonyl Coenzyme A => H2O + 2 NADP+ + CO2 + CoA + Decanoyl Coenzyme A (N-C10:0 Coenzyme A) in the cytosol. Fatty Acyl Coenzyme A Synthase (N-C10:0CoA) (EC 2.3.1.86), encoded by (FASN) or (FASN and ELOVL6) and (ELOVL5) and (ELOVL2). PMID 11756679, 15507492, 2669958.
- 3 H+ + 2 NADPH + Malonyl Coenzyme A + Decanoyl Coenzyme A (N-C10:0 Coenzyme A) => H2O + 2 NADP+ + CO2 + CoA + Lauroyl Coenzyme A in the cytosol. Fatty-Acyl Coenzyme A Synthase (N-C12:0CoA) (EC 2.3.1.86), encoded by (FASN) or (FASN and ELOVL6) and (ELOVL5) and (ELOVL2). PMID 11756679, 15507492.
- 3 H+ + 2 NADPH + Malonyl Coenzyme A + Lauroyl Coenzyme A => H2O + 2 NADP+ + CO2 + CoA + Myristoyl Coenzyme A in the cytosol. Fatty-Acyl Coenzyme A Synthase (N-C14:0CoA) (EC 2.3.1.86), encoded by (FASN) or (FASN and ELOVL6) and (ELOVL5) and (ELOVL2). PMID 11756679, 15507492, 2669958.
- 3 H+ + 2 NADPH + Myristoyl Coenzyme A + Malonyl Coenzyme A => H2O + 2 NADP+ + CO2 + CoA + Palmitoyl Coenzyme A (N-C16:0 Coenzyme A) in the cytosol. Fatty-Acyl Coenzyme A Synthase (N-C16:0CoA) (EC 2.3.1.86), encoded by (FASN) or (FASN and ELOVL6) and (ELOVL5) and (ELOVL2). PMID 11756679, 15507492, 2669958.
- Oxygen + H+ + NADH + Palmitoyl Coenzyme A (N-C16:0 Coenzyme A) => 2 H2O + NAD+ + Palmitoleyl Coenzyme A in the cytosol. Palmitoyl Coenzyme A Desaturase (N-C16:0CoA -> N-C16:1CoA) (EC 1.14.19.1), encoded by SCD. PMID 14967823. for homo sapiens, noted to actually be NADH-cyt b5, using NADH at present NJ
- H+ + Palmitoleyl Coenzyme A + Malonyl Coenzyme A => CO2 + CoA + 3-Oxo-Cis-9-Octadecenoyl Coenzyme A in the cytosol. RE3241 (EC 2.3.1.16), encoded by ELOVL4 or ELOVL6 or ELOVL5 or ELOVL2. PMID 10970790.
- H+ + NADPH + 3-Oxo-Cis-9-Octadecenoyl Coenzyme A <=> NADP+ + 3(S)-Hydroxy-Cis-9-Octadecenoyl Coenzyme A in the cytosol. RE3242 (EC 2.3.1.16), no gene assigned. PMID 10970790.
- 3(S)-Hydroxy-Cis-9-Octadecenoyl Coenzyme A <=> H2O + Trans,Cis-2,9-Octadecadienoyl Coenzyme A in the cytosol. RE3243 (EC 4.2.1.17), no gene assigned. PMID 10970790, 11567032, 2114179.
- H+ + NADPH + Trans,Cis-2,9-Octadecadienoyl Coenzyme A <=> NADP+ + Octadecenoyl Coenzyme A (N-C18:1 Coenzyme A) in the cytosol. RE3244 (EC 5.1.99.4), no gene assigned. PMID 10970790. IT - fixed proton
- Oxygen + H+ + NADH + Octadecenoyl Coenzyme A (N-C18:1 Coenzyme A) => 2 H2O + NAD+ + (6Z,9Z)-Octadecadienoyl Coenzyme A in the cytosol. Fatty Acyl Coenzyme A Desaturase (N-C18:1CoA -> N-C18:2CoA) (EC 1.14.99.25), encoded by FADS2. for homo sapiens, noted to actually be NADH-cyt b5, using NADH at present NJ
- H+ + (6Z,9Z)-Octadecadienoyl Coenzyme A + Malonyl Coenzyme A => CO2 + CoA + 3-Oxo-Eicosadienoyl Coenzyme A in the cytosol. Very-Long-Chain 3-Oxoacyl Coenzyme A Synthase (EC 2.3.1.199), encoded by ELOVL5 or ELOVL1 or ELOVL4 or ELOVL3 or ELOVL7 or ELOVL6 or ELOVL2. PMID 10970790.
- H+ + NADPH + 3-Oxo-Eicosadienoyl Coenzyme A => NADP+ + 3(S)-Hydroxy-3-Oxo-Eicosadienoyl Coenzyme A in the cytosol. Very-Long-Chain 3-Oxoacyl Coenzyme A Reductase (EC 1.1.1.330), encoded by HSD17B12. PMID 10970790.
- 3(S)-Hydroxy-3-Oxo-Eicosadienoyl Coenzyme A => H2O + Trans,Cis-2,8,11-Eicosatrienoyl Coenzyme A in the cytosol. Very-Long-Chain (3R)-3-Hydroxyacyl Coenzyme A Dehydratase (EC 4.2.1.134), encoded by HACD3 or HIGD2A or HACD1 or HACD4 or HACD2. PMID 10970790.
- H+ + NADPH + Trans,Cis-2,8,11-Eicosatrienoyl Coenzyme A => NADP+ + 8Z,11Z-Eicosadienoyl Coenzyme A in the cytosol. Very-Long-Chain Enoyl Coenzyme A Reductase (EC 1.3.1.93), encoded by TECR or TECRL. PMID 10970790.
- ATP + CoA + 8Z,11Z-Eicosadienoic Acid <=> AMP + Diphosphate + 8Z,11Z-Eicosadienoyl Coenzyme A in the cytosol. Long-Chain-Fatty-Acid Coenzyme A Ligase (EC 6.2.1.3), encoded by ACSL4 or ACSBG1 or ACSL3 or ACSBG2 or SLC27A2 or ACSL1 or ACSL6 or ACSL5.
- Oxygen + H+ + NADPH + 8Z,11Z-Eicosadienoyl Coenzyme A => 2 H2O + NADP+ + 5Z,8Z,11Z-Eicosatrienoyl Coenzyme A in the cytosol. HMR 2365 (EC 1.14.19.-), encoded by FADS2 or FADS1 or FADS3.
- ATP + CoA + 5Z,8Z,11Z-Eicosatrienoic Acid <=> H+ + AMP + Diphosphate + 5Z,8Z,11Z-Eicosatrienoyl Coenzyme A in the cytosol. Long-Chain-Fatty-Acid Coenzyme A Ligase (EC 6.2.1.3), encoded by ACSL4 or ACSBG1 or ACSL3 or ACSBG2 or SLC27A2 or ACSL1 or ACSL6 or ACSL5.
- H+ + Octadecenoyl Coenzyme A (N-C18:1 Coenzyme A) + Malonyl Coenzyme A => CO2 + CoA + 3-Oxo-11-Cis-Eicosenoyl Coenzyme A in the cytosol. RE3224, encoded by ELOVL4 or ELOVL6 or ELOVL5 or ELOVL2. PMID 10970790.
- H+ + NADPH + 3-Oxo-11-Cis-Eicosenoyl Coenzyme A <=> NADP+ + 3(S)-Hydroxy-11-Cis-Eicosenoyl Coenzyme A in the cytosol. RE3227, no gene assigned. PMID 10970790.
- 3(S)-Hydroxy-11-Cis-Eicosenoyl Coenzyme A <=> H2O + Trans,Cis-2,11-Eicosadienoyl Coenzyme A in the cytosol. RE3228, no gene assigned. PMID 10970790.
- H+ + NADPH + Trans,Cis-2,11-Eicosadienoyl Coenzyme A <=> NADP+ + 11Z-Eicosenoyl Coenzyme A in the cytosol. RE3229, no gene assigned. PMID 10970790.
- H+ + Malonyl Coenzyme A + 11Z-Eicosenoyl Coenzyme A => CO2 + CoA + 3-Oxo-13Cis-Docosenoyl Coenzyme A in the cytosol. RE3225, encoded by ELOVL4 or ELOVL6 or ELOVL5 or ELOVL2. PMID 10970790.
- H+ + NADPH + 3-Oxo-13Cis-Docosenoyl Coenzyme A <=> NADP+ + 3(S)-Hydroxy-13Cis-Docosenoyl Coenzyme A in the cytosol. RE3230, no gene assigned. PMID 10970790.
- 3(S)-Hydroxy-13Cis-Docosenoyl Coenzyme A <=> H2O + Trans,Cis-2,13-Docosadienoyl Coenzyme A in the cytosol. RE3231, no gene assigned. PMID 10970790.
- H+ + NADPH + Trans,Cis-2,13-Docosadienoyl Coenzyme A <=> NADP+ + Docosenoyl Coenzyme A in the cytosol. RE3232, no gene assigned. PMID 10970790.
- H+ + Malonyl Coenzyme A + Docosenoyl Coenzyme A => CO2 + CoA + 3-Oxo-Cis-15-Tetracosaenoyl Coenzyme A in the cytosol. RE3226, encoded by ELOVL4 or ELOVL6 or ELOVL5 or ELOVL2. PMID 10970790.
- H+ + NADPH + 3-Oxo-Cis-15-Tetracosaenoyl Coenzyme A <=> NADP+ + 3(S)-Hydroxy-Cis-15-Tetracosaenoyl Coenzyme A in the cytosol. RE3234, no gene assigned. PMID 10970790.
- 3(S)-Hydroxy-Cis-15-Tetracosaenoyl Coenzyme A <=> H2O + Trans,Cis-2,15-Tetracosadienoyl Coenzyme A in the cytosol. RE3235 (EC 1.1.1.35), no gene assigned. PMID 10970790.
- H+ + NADPH + Trans,Cis-2,15-Tetracosadienoyl Coenzyme A <=> NADP+ + Cis-15-Tetracosenoyl Coenzyme A in the cytosol. RE3236, no gene assigned. PMID 10970790.
- H2O + Cis-15-Tetracosenoyl Coenzyme A <=> H+ + CoA + Nervonic Acid in the cytosol. RE3237 (EC 1.3.99.3), no gene assigned.
- H+ + Cis-15-Tetracosenoyl Coenzyme A + Malonyl Coenzyme A => CO2 + CoA + 3-Oxo-Hexacosenoyl Coenzyme A in the cytosol. Very-Long-Chain 3-Oxoacyl Coenzyme A Synthase (EC 2.3.1.199), encoded by ELOVL5 or ELOVL1 or ELOVL4 or ELOVL3 or ELOVL7 or ELOVL6 or ELOVL2. PMID 10970790.
- H+ + NADPH + 3-Oxo-Hexacosenoyl Coenzyme A => NADP+ + 3(S)-Hydroxy-Hexacosenoyl Coenzyme A in the cytosol. Very-Long-Chain 3-Oxoacyl Coenzyme A Reductase (EC 1.1.1.330), encoded by HSD17B12. PMID 10970790.
- 3(S)-Hydroxy-Hexacosenoyl Coenzyme A => H2O + Trans,Cis-2,17-Hexacosadienoyl Coenzyme A in the cytosol. Very-Long-Chain (3R)-3-Hydroxyacyl Coenzyme A Dehydratase (EC 4.2.1.134), encoded by HACD3 or HIGD2A or HACD1 or HACD4 or HACD2. PMID 10970790.
- H+ + NADPH + Trans,Cis-2,17-Hexacosadienoyl Coenzyme A => NADP+ + 17Z-Hexacosenoyl Coenzyme A in the cytosol. Very-Long-Chain Enoyl Coenzyme A Reductase (EC 1.3.1.93), encoded by TECR or TECRL. PMID 10970790.
- ATP + CoA + 17Z-Hexacosenoic Acid <=> AMP + Diphosphate + 17Z-Hexacosenoyl Coenzyme A in the cytosol. Long-Chain-Fatty-Acid Coenzyme A Ligase (EC 6.2.1.3), encoded by ACSL4 or ACSBG1 or ACSL3 or ACSBG2 or SLC27A2 or ACSL1 or ACSL6 or ACSL5.
- H2O + Docosenoyl Coenzyme A <=> H+ + CoA + 13-Docosenoate in the cytosol. RE3239 (EC 1.3.99.3), no gene assigned.
- ATP + CoA + 13-Docosenoate <=> AMP + Diphosphate + Docosenoyl Coenzyme A in the cytosol. Long-Chain-Fatty-Acid Coenzyme A Ligase (EC 6.2.1.3), encoded by ACSL4 or ACSBG1 or ACSL3 or ACSBG2 or SLC27A2 or ACSL1 or ACSL6 or ACSL5.
- H2O + 11Z-Eicosenoyl Coenzyme A <=> H+ + CoA + 11-Cis-Eicosenoate in the cytosol. RE3238 (EC 1.3.99.3), no gene assigned.
- ATP + CoA + 11-Cis-Eicosenoate <=> AMP + Diphosphate + 11Z-Eicosenoyl Coenzyme A in the cytosol. Long-Chain-Fatty-Acid Coenzyme A Ligase (EC 6.2.1.3), encoded by ACSL4 or ACSBG1 or ACSL3 or ACSBG2 or SLC27A2 or ACSL1 or ACSL6 or ACSL5.
- H2O + Octadecenoyl Coenzyme A (N-C18:1 Coenzyme A) <=> H+ + CoA + Octadecenoate (N-C18:1) in the cytosol. RE3245C (EC 1.14.18.1), no gene assigned. IT - fixed proton
- Oxygen + H+ + NADPH + Octadecenoyl Coenzyme A (N-C18:1 Coenzyme A) => 2 H2O + NADP+ + (6Z,9Z)-Octadecadienoyl Coenzyme A in the cytosol. HMR 2359 (EC 1.14.19.-), encoded by FADS2 or FADS1 or FADS3.
- 3 H+ + 2 NADPH + Palmitoyl Coenzyme A (N-C16:0 Coenzyme A) + Malonyl Coenzyme A => H2O + 2 NADP+ + CO2 + CoA + Stearoyl Coenzyme A (N-C18:0 Coenzyme A) in the cytosol. Fatty-Acyl Coenzyme A Synthase (N-C18:0CoA) (EC 2.3.1.86), encoded by (FASN) or (FASN and ELOVL6) and (ELOVL5) and (ELOVL2). PMID 11756679, 15507492, 2669958.
- Oxygen + H+ + NADH + Stearoyl Coenzyme A (N-C18:0 Coenzyme A) => 2 H2O + NAD+ + Octadecenoyl Coenzyme A (N-C18:1 Coenzyme A) in the cytosol. Stearoyl Coenzyme A Desaturase (N-C18:0CoA -> N-C18:1CoA) (EC 1.14.19.1), encoded by SCD. PMID 14967823. for homo sapiens, noted to actually be NADH-cyt b5, using NADH at present NJ
- Oxygen + H+ + NADH + Stearoyl Coenzyme A (N-C18:0 Coenzyme A) => 2 H2O + NAD+ + 11-Octadecenoyl Coenzyme A in the cytosol. Stearoyl Coenzyme A Desaturase (N-C18:0CoA -> N-C18:1CoA) (EC 1.14.19.1), encoded by SCD. PMID 14967823. for homo sapiens, noted to actually be NADH-cyt b5, using NADH at present NJ
- Oxygen + H+ + NADH + 11-Octadecenoyl Coenzyme A => 2 H2O + NAD+ + (6Z,9Z)-Octadecadienoyl Coenzyme A in the cytosol. Fatty Acyl Coenzyme A Desaturase (N-C18:1CoA -> N-C18:2CoA) (EC 1.14.19.1), encoded by FADS2. for homo sapiens, noted to actually be NADH-cyt b5, using NADH at present NJ
- Oxygen + H+ + NADH + Stearoyl Coenzyme A (N-C18:0 Coenzyme A) => 2 H2O + NAD+ + (2E)-Octadecenoyl Coenzyme A in the cytosol. Stearoyl Coenzyme A Desaturase (N-C18:0CoA -> N-C18:1CoA) (EC 1.14.19.1), encoded by SCD. PMID 14967823. for homo sapiens, noted to actually be NADH-cyt b5, using NADH at present NJ
- Oxygen + H+ + NADH + (2E)-Octadecenoyl Coenzyme A => 2 H2O + NAD+ + (6Z,9Z)-Octadecadienoyl Coenzyme A in the cytosol. Fatty Acyl Coenzyme A Desaturase (N-C18:1CoA -> N-C18:2CoA) (EC 1.14.99.25), encoded by FADS2. for homo sapiens, noted to actually be NADH-cyt b5, using NADH at present NJ
- H+ + NADPH + (2E)-Octadecenoyl Coenzyme A <=> NADP+ + Stearoyl Coenzyme A (N-C18:0 Coenzyme A) in the cytosol. RE0583C (EC 2.7.4.6), no gene assigned. PMID 10479480.
- H2O + Stearoyl Coenzyme A (N-C18:0 Coenzyme A) <=> H+ + CoA + Octadecanoate (N-C18:0) in the cytosol. Palmitoyl Coenzyme A Hydrolase (EC 3.1.2.2), encoded by ACOT6 or ACOT1 or BAAT. PMID 10092594, 10578051, 16103133, 16940157, 9153233.
- H+ + Stearoyl Coenzyme A (N-C18:0 Coenzyme A) + Malonyl Coenzyme A => CO2 + CoA + 3-Oxoeicosanoyl Coenzyme A in the cytosol. RE0565 (EC 2.3.1.199), encoded by ELOVL4 or ELOVL6 or ELOVL5 or ELOVL2. PMID 10479480.
- H+ + NADPH + 3-Oxoeicosanoyl Coenzyme A <=> NADP+ + 3-Hydroxyeicosanoyl Coenzyme A in the cytosol. RE0566, no gene assigned. PMID 10479480.
- 3-Hydroxyeicosanoyl Coenzyme A <=> H2O + (2E)-Eicosenoyl Coenzyme A in the cytosol. RE0567, no gene assigned. PMID 10479480.
- H+ + NADPH + (2E)-Eicosenoyl Coenzyme A <=> NADP+ + Arachidoyl Coenzyme A in the cytosol. RE0568, encoded by RPL14. PMID 10479480.
- H+ + Arachidoyl Coenzyme A + Malonyl Coenzyme A => CO2 + CoA + 3-Oxodocosanoyl Coenzyme A in the cytosol. RE0569, encoded by ELOVL4 or ELOVL6 or ELOVL5 or ELOVL2. PMID 10479480.
- H+ + NADPH + 3-Oxodocosanoyl Coenzyme A <=> NADP+ + 3-Hydroxydocosanoyl Coenzyme A in the cytosol. RE0570 (EC 1.1.1.330), no gene assigned. PMID 10479480.
- 3-Hydroxydocosanoyl Coenzyme A <=> H2O + (2E)-Docosenoyl Coenzyme A in the cytosol. RE0571 (EC 4.2.1.134), no gene assigned. PMID 10479480.
- H+ + NADPH + (2E)-Docosenoyl Coenzyme A => NADP+ + Docosanoyl Coenzyme A in the cytosol. Very-Long-Chain Enoyl Coenzyme A Reductase (EC 1.3.1.93), encoded by TECR or TECRL. PMID 10479480.
- H2O + Docosanoyl Coenzyme A <=> H+ + CoA + Docosanoic Acid in the cytosol. Palmitoyl Coenzyme A Hydrolase (EC 3.1.2.2), encoded by ACOT6 or ACOT1 or BAAT. PMID 10092594, 10578051, 16103133, 16940157, 9153233.
- H+ + Malonyl Coenzyme A + Docosanoyl Coenzyme A => CO2 + CoA + 3-Oxotetracosanoyl Coenzyme A in the cytosol. Very-Long-Chain 3-Oxoacyl Coenzyme A Synthase (EC 2.3.1.199), encoded by ELOVL5 or ELOVL1 or ELOVL4 or ELOVL3 or ELOVL7 or ELOVL6 or ELOVL2. PMID 10479480.
- H+ + NADPH + 3-Oxotetracosanoyl Coenzyme A <=> NADP+ + 3-Hydroxytetracosanoyl Coenzyme A in the cytosol. RE0574 (EC 1.1.1.330), no gene assigned. PMID 10479480.
- 3-Hydroxytetracosanoyl Coenzyme A <=> H2O + (2E)-Tetracosenoyl Coenzyme A in the cytosol. RE0575, no gene assigned. PMID 10479480.
- H+ + NADPH + (2E)-Tetracosenoyl Coenzyme A <=> NADP+ + Tetracosanoyl Coenzyme A in the cytosol. RE0576, no gene assigned. PMID 10479480.
- H2O + Tetracosanoyl Coenzyme A <=> H+ + CoA + Lignocerate in the cytosol. Palmitoyl Coenzyme A Hydrolase (EC 3.1.2.2), encoded by ACOT6 or ACOT1 or BAAT. PMID 10092594, 10578051, 16103133, 16940157, 9153233.
- H+ + Tetracosanoyl Coenzyme A + Malonyl Coenzyme A => CO2 + CoA + 3-Oxohexacosyl Coenzyme A in the cytosol. Very-Long-Chain 3-Oxoacyl Coenzyme A Synthase (EC 2.3.1.199), encoded by ELOVL5 or ELOVL1 or ELOVL4 or ELOVL3 or ELOVL7 or ELOVL6 or ELOVL2. PMID 18728184, 16036915.
- H+ + NADPH + 3-Oxohexacosyl Coenzyme A => NADP+ + 3-Hydroxyhexacosanoyl Coenzyme A in the cytosol. Very-Long-Chain 3-Oxoacyl Coenzyme A Reductase (EC 1.1.1.330), encoded by HSD17B12.
- 3-Hydroxyhexacosanoyl Coenzyme A => H2O + (2E)-Hexacosenoyl Coenzyme A in the cytosol. Very-Long-Chain (3R)-3-Hydroxyacyl Coenzyme A Dehydratase (EC 4.2.1.134), encoded by HACD3 or HIGD2A or HACD1 or HACD4 or HACD2.
- H+ + NADPH + (2E)-Hexacosenoyl Coenzyme A => NADP+ + Hexacosanoyl Coenzyme A in the cytosol. Very-Long-Chain Enoyl Coenzyme A Reductase (EC 1.3.1.93), encoded by TECR or TECRL.
- H2O + Arachidoyl Coenzyme A <=> H+ + CoA + Arachidic Acid in the cytosol. Palmitoyl Coenzyme A Hydrolase (EC 3.1.2.2), encoded by ACOT6 or ACOT1 or BAAT. PMID 10092594, 10578051, 16103133, 16940157, 9153233.
- Oxygen + H+ + NADPH + Stearoyl Coenzyme A (N-C18:0 Coenzyme A) => 2 H2O + NADP+ + 13Z-Octadecenoyl Coenzyme A in the cytosol. Stearoyl Coenzyme A 9-Desaturase (EC 1.14.19.1), encoded by SCD or SCD5.
- ATP + CoA + 13Z-Octadecenoic Acid <=> AMP + Diphosphate + 13Z-Octadecenoyl Coenzyme A in the cytosol. Long-Chain-Fatty-Acid Coenzyme A Ligase (EC 6.2.1.3), encoded by ACSL4 or ACSBG1 or ACSL3 or ACSBG2 or SLC27A2 or ACSL1 or ACSL6 or ACSL5.
- ATP + CoA + 7Z-Octadecenoic Acid <=> AMP + Diphosphate + 13Z-Octadecenoyl Coenzyme A in the cytosol. Long-Chain-Fatty-Acid Coenzyme A Ligase (EC 6.2.1.3), encoded by ACSL4 or ACSBG1 or ACSL3 or ACSBG2 or SLC27A2 or ACSL1 or ACSL6 or ACSL5.
- Oxygen + H+ + NADPH + Stearoyl Coenzyme A (N-C18:0 Coenzyme A) => 2 H2O + NADP+ + 11Z-Octadecenoyl Coenzyme A in the cytosol. Stearoyl Coenzyme A 9-Desaturase (EC 1.14.19.1), encoded by SCD or SCD5.
- ATP + CoA + Vaccenic Acid <=> AMP + Diphosphate + 11Z-Octadecenoyl Coenzyme A in the cytosol. Long-Chain-Fatty-Acid Coenzyme A Ligase (EC 6.2.1.3), encoded by ACSL4 or ACSBG1 or ACSL3 or ACSBG2 or SLC27A2 or ACSL1 or ACSL6 or ACSL5.
- H+ + Malonyl Coenzyme A + 11Z-Octadecenoyl Coenzyme A => CO2 + CoA + 3-Oxo-13-Cis-Eicosenoyl Coenzyme A in the cytosol. Very-Long-Chain 3-Oxoacyl Coenzyme A Synthase (EC 2.3.1.199), encoded by ELOVL5 or ELOVL1 or ELOVL4 or ELOVL3 or ELOVL7 or ELOVL6 or ELOVL2. PMID 10970790.
- H+ + NADPH + 3-Oxo-13-Cis-Eicosenoyl Coenzyme A => NADP+ + 3(S)-Hydroxy-13-Cis-Eicosenoyl Coenzyme A in the cytosol. Very-Long-Chain 3-Oxoacyl Coenzyme A Reductase (EC 1.1.1.330), encoded by HSD17B12. PMID 10970790.
- 3(S)-Hydroxy-13-Cis-Eicosenoyl Coenzyme A => H2O + Trans,Cis-2,13-Eicosadienoyl Coenzyme A in the cytosol. Very-Long-Chain (3R)-3-Hydroxyacyl Coenzyme A Dehydratase (EC 4.2.1.134), encoded by HACD3 or HIGD2A or HACD1 or HACD4 or HACD2. PMID 10970790.
- H+ + NADPH + Trans,Cis-2,13-Eicosadienoyl Coenzyme A => NADP+ + 13Z-Eicosenoyl Coenzyme A in the cytosol. Very-Long-Chain Enoyl Coenzyme A Reductase (EC 1.3.1.93), encoded by TECR or TECRL. PMID 10970790.
- ATP + CoA + 13Z-Eicosenoic Acid <=> AMP + Diphosphate + 13Z-Eicosenoyl Coenzyme A in the cytosol. Long-Chain-Fatty-Acid Coenzyme A Ligase (EC 6.2.1.3), encoded by ACSL4 or ACSBG1 or ACSL3 or ACSBG2 or SLC27A2 or ACSL1 or ACSL6 or ACSL5.
- Oxygen + H+ + NADPH + Stearoyl Coenzyme A (N-C18:0 Coenzyme A) => 2 H2O + NADP+ + Octadecenoyl Coenzyme A (N-C18:1 Coenzyme A) in the cytosol. Stearoyl Coenzyme A 9-Desaturase (EC 1.14.19.1), encoded by SCD or SCD5 or FADS6.
- Oxygen + H+ + NADPH + Stearoyl Coenzyme A (N-C18:0 Coenzyme A) => 2 H2O + NADP+ + 9E-Octadecenoic Acid in the cytosol. Stearoyl Coenzyme A 9-Desaturase (EC 1.14.19.1), encoded by SCD or SCD5.
- ATP + CoA + (9E)-Octadecenoic Acid <=> AMP + Diphosphate + 9E-Octadecenoic Acid in the cytosol. Long-Chain-Fatty-Acid Coenzyme A Ligase (EC 6.2.1.3), encoded by ACSL4 or ACSBG1 or ACSL3 or ACSBG2 or SLC27A2 or ACSL1 or ACSL6 or ACSL5.
- Oxygen + H+ + NADPH + Stearoyl Coenzyme A (N-C18:0 Coenzyme A) => 2 H2O + NADP+ + 7Z-Octadecenoyl Coenzyme A in the cytosol. Stearoyl Coenzyme A 9-Desaturase (EC 1.14.19.1), encoded by SCD or SCD5.
- H+ + Malonyl Coenzyme A + 7Z-Octadecenoyl Coenzyme A => CO2 + CoA + 3-Oxo-9-Cis-Eicosenoyl Coenzyme A in the cytosol. Very-Long-Chain 3-Oxoacyl Coenzyme A Synthase (EC 2.3.1.199), encoded by ELOVL5 or ELOVL1 or ELOVL4 or ELOVL3 or ELOVL7 or ELOVL6 or ELOVL2. PMID 10970790.
- H+ + NADPH + 3-Oxo-9-Cis-Eicosenoyl Coenzyme A => NADP+ + 3(S)-Hydroxy-9-Cis-Eicosenoyl Coenzyme A in the cytosol. Very-Long-Chain 3-Oxoacyl Coenzyme A Reductase (EC 1.1.1.330), encoded by HSD17B12. PMID 10970790.
- 3(S)-Hydroxy-9-Cis-Eicosenoyl Coenzyme A => H2O + Trans,Cis-2,9-Eicosadienoyl Coenzyme A in the cytosol. Very-Long-Chain (3R)-3-Hydroxyacyl Coenzyme A Dehydratase (EC 4.2.1.134), encoded by HACD3 or HIGD2A or HACD1 or HACD4 or HACD2. PMID 10970790.
- H+ + NADPH + Trans,Cis-2,9-Eicosadienoyl Coenzyme A => NADP+ + 9Z-Eicosenoyl Coenzyme A in the cytosol. Very-Long-Chain Enoyl Coenzyme A Reductase (EC 1.3.1.93), encoded by TECR or TECRL. PMID 10970790.
- ATP + CoA + 9Z-Eicosenoic Acid <=> AMP + Diphosphate + 9Z-Eicosenoyl Coenzyme A in the cytosol. Long-Chain-Fatty-Acid Coenzyme A Ligase (EC 6.2.1.3), encoded by ACSL4 or ACSBG1 or ACSL3 or ACSBG2 or SLC27A2 or ACSL1 or ACSL6 or ACSL5.
- H+ + Malonyl Coenzyme A + 9Z-Eicosenoyl Coenzyme A => CO2 + CoA + 3-Oxo-11Cis-Docosenoyl Coenzyme A in the cytosol. Very-Long-Chain 3-Oxoacyl Coenzyme A Synthase (EC 2.3.1.199), encoded by ELOVL5 or ELOVL1 or ELOVL4 or ELOVL3 or ELOVL7 or ELOVL6 or ELOVL2. PMID 10970790.
- H+ + NADPH + 3-Oxo-11Cis-Docosenoyl Coenzyme A => NADP+ + 3(S)-Hydroxy-11Cis-Docosenoyl Coenzyme A in the cytosol. Very-Long-Chain 3-Oxoacyl Coenzyme A Reductase (EC 1.1.1.330), encoded by HSD17B12. PMID 10970790.
- 3(S)-Hydroxy-11Cis-Docosenoyl Coenzyme A => H2O + Trans,Cis-2,11-Docosadienoyl Coenzyme A in the cytosol. Very-Long-Chain (3R)-3-Hydroxyacyl Coenzyme A Dehydratase (EC 4.2.1.134), encoded by HACD3 or HIGD2A or HACD1 or HACD4 or HACD2. PMID 10970790.
- H+ + NADPH + Trans,Cis-2,11-Docosadienoyl Coenzyme A => NADP+ + 11Z-Docosenoyl Coenzyme A in the cytosol. Very-Long-Chain Enoyl Coenzyme A Reductase (EC 1.3.1.93), encoded by TECR or TECRL. PMID 10970790.
- ATP + CoA + 11Z-Docosenoic Acid <=> AMP + Diphosphate + 11Z-Docosenoyl Coenzyme A in the cytosol. Long-Chain-Fatty-Acid Coenzyme A Ligase (EC 6.2.1.3), encoded by ACSL4 or ACSBG1 or ACSL3 or ACSBG2 or SLC27A2 or ACSL1 or ACSL6 or ACSL5.
- H+ + Palmitoyl Coenzyme A (N-C16:0 Coenzyme A) + Malonyl Coenzyme A => CO2 + CoA + 3-Oxooctadecanoyl Coenzyme A in the cytosol. Very-Long-Chain 3-Oxoacyl Coenzyme A Synthase (EC 2.3.1.199), encoded by ELOVL5 or ELOVL1 or ELOVL4 or ELOVL3 or ELOVL7 or ELOVL6 or ELOVL2. PMID 16564093, 19505953, 17583696, 12032166, 11567032.
- H+ + NADPH + 3-Oxooctadecanoyl Coenzyme A <=> NADP+ + 3-Hydroxyoctadecanoyl Coenzyme A in the cytosol. RE0581 (EC 1.1.1.2), no gene assigned. PMID 10479480.
- 3-Hydroxyoctadecanoyl Coenzyme A => H2O + (2E)-Octadecenoyl Coenzyme A in the cytosol. Very-Long-Chain (3R)-3-Hydroxyacyl Coenzyme A Dehydratase (EC 4.2.1.134), encoded by HACD3 or HIGD2A or HACD1 or HACD4 or HACD2. PMID 16564093, 4379659.
- Oxygen + H+ + NADPH + Palmitoyl Coenzyme A (N-C16:0 Coenzyme A) => 2 H2O + NADP+ + Palmitoleyl Coenzyme A in the cytosol. Stearoyl Coenzyme A 9-Desaturase (EC 1.14.19.1), encoded by SCD or SCD5.

Subsystem: Fatty acid synthesis